RPL36AP37 (Homo sapiens): relations recorded in Comparative Toxicogenomics Database

RPL36AP37 is affected by ethanol [PMID 29432896]; isobutanol [PMID 29432896].